Regulon: Bphy_4590 regulon
Organism: Burkholderia sp. 383
Source: RegPrecise 3
Regulator type: Transcription factor
Regulation mode: repressor
Size: 4 genes in 2 operons
Method: comparative genomics reconstruction; positions are relative to the first gene's start codon
Biological process: Sugar utilization
Regulator family: LacI
Regulator locus tag: Bcep18194_C7624
Regulog: Bphy_4590 - Burkholderia

Regulated operons:
- Bphy_4590. Site: GAATGTAATCGCTTACATTT at -237 (score 6.8). Genes: Bphy_4590 (Bcep18194_C7624): Predicted transcriptional regulator, LacI family.
- Bphy_4591-Bphy_4592-COG0329. Site: AAATGTAAGCGATTACATTC at -24 (score 6.8). Genes: Bphy_4591 (Bcep18194_C7623): Predicted sugar kinase; Bphy_4592 (Bcep18194_C7622): Predicted sugar transporter; COG0329 (Bcep18194_C7621): predited dihydrodipicolinate synthase/N-acetylneuraminate lyase family protein.
